# iron-siderophore transport system ATP-binding protein
KEGG ortholog K25130
Symbol: fecE, cbrD
EC: 7.2.2.-

## Functional classification
- KEGG Orthology (KO) > Brite Hierarchies > Protein families: signaling and cellular processes > Transporters
- Transporters > ABC transporters, prokaryotic type > Metallic cation, iron-siderophore and vitamin B12 transporters > Iron-siderophore transporter

## Genes in model organisms
- Bacillus subtilis subsp. subtilis 168: yusV
- Synechocystis sp. PCC 6803: fecE

## Cross-references
- COG: COG1120
- TC: 3.A.1.14.4 3.A.1.14.24

## References
- Obando S TA et al. A Cluster of Five Genes Essential for the Utilization of Dihydroxamate Xenosiderophores in Synechocystis sp. PCC 6803. Curr Microbiol 75:1165-1173 (2018) doi:10.1007/s00284-018-1505-1
- Mahe B et al. Differential expression of two siderophore-dependent iron-acquisition pathways in Erwinia chrysanthemi 3937: characterization of a novel ferrisiderophore permease  of the ABC transporter family. Mol Microbiol 18:33-43 (1995) PMID:8596459
